D-alanine biosynthesis in Methylobacillus flagellatus (strain ATCC 51484 / DSM 6875 / VKM B-1610 / KT)

Class: Amino-acid biosynthesis

Sub-pathway: D-alanine from L-alanine
Step 1 of 1: Alanine racemase, gene alr (Mfla_1331), UniProt Q1H1N8, EC 5.1.1.1
  L-alanine = D-alanine [RHEA:20249]
  Cofactors: pyridoxal 5'-phosphate
  Function: Catalyzes the interconversion of L-alanine and D-alanine. May also act on other amino acids.
  Evidence for the pathway: by sequence model
